PKR-mediated signaling

Organism: Homo sapiens
Source: Reactome R-HSA-9833482; GO: PKR/eIFalpha signaling (GO:0039585)

Part of: Antiviral mechanism by IFN-stimulated genes

Interferon-induced, double-stranded RNA-activated protein kinase PKR (EIF2AK2) mainly halts cellular protein translation by phosphorylating eIF2α, which blocks the recycling of GDP-eIF2 to GTP-eIF2 required for cap-dependent translation initiation. PKR is constitutively expressed at low level, and its expression is up-regulated by interferon alpha/beta signaling. PKR is mainly localized in the cytoplasm with a small fraction in the nucleus (Tian & Mathews 2001).
PKR was identified in the 1970s (Friedman et al, 1972; Kerr et al., 1977). Its activation is characterized by the shifting of its monomer/dimer equilibrium towards the dimer, with subsequent autophosphorylation (reviewed by Sadler & Williams, 2007; Bou-Nader et al, 2019). Possible activating factors include binding of viral dsRNA to the PKR dsRNA binding domain (reviewed by Nallagatla et al, 2011), as well as cellular proteins (ISG15, PACT, DCP1A) and heparin (Patel & Sen, 1998; Dougherty et al., 2014; George et al., 1996; Fasciano et al., 2005; reviewed by Zhang et al, 2021). General translation shutdown by PKR can therefore be promoted by both viral infection and the integrated response of the cell to stress stimuli (reviewed by Pizzinga et al, 2019; Costa-Mattioli & Walter, 2020). Several cellular inhibitors of PKR activation and eIF2α phosphorylation by PKR have been identified and binding of PKR to viral proteins from RNA viruses (e.g. HIV, influenza A, RSV) has also been shown to contribute to inhibition (reviewed by Cesaro & Michiels, 2021). In addition to its role in translation shutdown via eIF2α, PKR affects translation through NFAR protein phosphorylation; it can also phosphorylate RNA helicase A, CDC2, and MKK6, thus modulating RNA metabolism, G2 arrest, and p38 MAPK activation. Finally, PKR can bind to TRAF proteins, the IkappaB kinase complex, GSK-3beta, and several inflammasome components leading to NF-kappa B activation, tau phosphorylation, apoptosis, and inflammasome activation (reviewed by Gil & Esteban, 2000; Garcia et al, 2007; Pindel & Sadler, 2011; Marchal et al, 2014; Yim & Williams, 2014; McKey et al, 2021).
PMID: 34759908, 17969452, 34901029, 21166592, 11232238, 196217, 34854899, 21145228, 24522206, 24382890, 24905201, 8661426, 15752359, 30770398, 31755249, 32327570, 9687506, 17451862, 4345494, 11134010

Steps, following the curated links (steps without a link are placed after those that make their inputs):

(1) p-PKR dimer localizes to the nucleus
PKR (EIF2AK2) is primarily localized in the cytoplasm. The small fraction in the nucleus increases when PKR is activated by dimerization and phosphorylation (Jimenez-Garcia et al, 1993; Jeffrey et al, 1995; Besse et al, 1998; Bergeron et al, 2000; Tian and Mathews 2001; Blalock et al, 2011; Blalock et al, 2014; Qiao et al, 2021).
Inputs: p-EIF2AK2 dimer [cytosol]
Outputs: p-EIF2AK2 dimer [nucleoplasm]
Where:
  p-EIF2AK2 dimer = complex of 2 p-EIF2AK2
  p-EIF2AK2: with O-phospho-L-threonine at 88, O-phospho-L-threonine at 89, O-phospho-L-threonine at 90, O4'-phospho-L-tyrosine at 101, O4'-phospho-L-tyrosine at 162, O-phospho-L-serine at 242, O-phospho-L-threonine at 255, O-phospho-L-threonine at 258, O4'-phospho-L-tyrosine at 293, O-phospho-L-threonine at 446, O-phospho-L-threonine at 451
PMID: 7903669, 32801355, 9521856, 21072047, 11156368, 24347309, 11134010, 7737357
Follows, from another pathway: Expression of IFN-induced genes (in Interferon alpha/beta signaling)
Leads to: step 2

(2) p-PKR dimer phosphorylates SPHK1
Activated PKR phosphorylates sphingosin kinase 1 (SPHK1) at S225 in the nucleus, priming it for nuclear export. This process is part of a feedback loop between PKR and SPHK1, activating pro-survival pathways in the cellular response to external stimuli (Qiao et al, 2020).
Inputs: ATP + SPHK1
Outputs: ADP + p-S225-SPHK1
Location: nucleoplasm
Catalyst: p-EIF2AK2 dimer, protein kinase activity
Where:
  p-S225-SPHK1: with O-phospho-L-serine at 225
PMID: 32801355
Leads to: step 3

(3) p-S225-SPHK1 localizes to cytosol
Activated sphingosin kinase 1 (SPHK1) gets exported from nucleus. This process is part of a feedback loop between PKR and SPHK1, activating pro-survival pathways in the cellular response to external stimuli (Qiao et al, 2020).
Inputs: p-S225-SPHK1 [nucleoplasm]
Outputs: p-S225-SPHK1 [cytosol]
PMID: 32801355

(4) SPHK1 binds PKR
Sphingosine kinase 1 (SPHK1) that has been phosphorylated at S225 binds to inactive protein kinase R (PKR, EIF2AK2), preventing its activation, antagonizing the apoptotic pathways (Qiao et al, 2020).
Inputs: p-S225-SPHK1 + EIF2AK2
Outputs: EIF2AK2:p-SPHK1
Location: cytosol
Where:
  EIF2AK2:p-SPHK1 = complex of p-S225-SPHK1, EIF2AK2
PMID: 32801355
Follows, from another pathway: PKC phosphorylates sphingosine kinase 1 (in VEGFR2 mediated cell proliferation)

(5) NPM binds PKR
Nucleophosmin (NPM1, B23) binds inactive protein kinase R (PKR, EIF2AK2), preventing its activation, thereby stimulating protein translation and suppressing apoptosis. NPM1 can shuttle between the nucleus and the cytosol. It is currently unknown whether it binds to PKR in the nucleus or the cytosol, but here we represent this reaction occuring in the cytosol (Pang et al, 2003).
Inputs: EIF2AK2 + NPM1
Outputs: NPM1:EIF2AK2
Location: cytosol
Where:
  NPM1:EIF2AK2 = complex of NPM1, EIF2AK2
PMID: 12882984

(6) ADAR1 binds PKR
Human double-stranded RNA-specific adenosine deaminase 1 (ADAR1) is part of the RNA editosome complex involved in editing host and viral dsRNA. It shuttles between cytosol and nucleus (Patterson & Samuel, 1995; Barraud et al, 2014). and can inhibit protein kinase R (PKR, EiF2AK2), leading to sustained protein translation. For this reason, ADAR1 shows proviral activity in some viral infections (VSV, measles), independent of its usually antiviral RNA editing function (Nie et al, 2007; Wang & Samuel, 2009; Toth et al, 2009; George et al, 2016; Chung et al, 2018). Interactions between ADAR1, PACT, and HIV Tat proteins diminish PKR activation during HIV infection. (Chukwurah et al, 2017).
Inputs: ADAR1 dimer + EIF2AK2
Outputs: ADAR1 dimer:EIF2AK2
Location: cytosol
Where:
  ADAR1 dimer = complex of 2 ADAR1
  ADAR1 dimer:EIF2AK2 = complex of ADAR1 dimer, EIF2AK2
PMID: 28167698, 19733181, 29395325, 17079286, 7565688, 19710021, 24753571, 26817845

(7) SUMOylation of PKR
SUMO (Small Ubiquitin-like Modifier) proteins 1 and 2 (SUMO1, SUMO2) interact with protein kinase R (PKR, EIF2AK2) in both a covalent and non-covalent manner. SUMO E3 ligases can modify PKR on lysine residues 60, 150, and 440. Non-covalent interaction (complexation) of SUMO1 with PKR facilitates this covalent SUMOylation with subsequent autophosphorylation of PKR. However, as soon as lysine-162 is autophosphorylated, any complexation of SUMO1 is abandoned (de la Cruz-Herrera et al, 2014; de la Cruz-Herrera et al, 2017).
Inputs: 6 SUMO1,2-UBE2I + 2 EIF2AK2
Outputs: 6 UBE2I + SUMO-EIF2AK2 dimer
Location: cytosol
Catalyst: unknown protein, SUMO ligase activity
Where:
  SUMO1,2-UBE2I = any of SUMO1:C93-UBE2I, SUMO2-C93-UBE2I
  SUMO1:C93-UBE2I = complex of UBE2I-G97-SUMO1, SUMO1-C93-UBE2I
  UBE2I-G97-SUMO1: with S-(glycyl)-L-cysteine (Cys-Gly) at 97
  SUMO1-C93-UBE2I: with S-(glycyl)-L-cysteine (Cys-Gly) at 93
  SUMO2-C93-UBE2I: with S-(glycyl)-L-cysteine (Cys-Gly) at 93
  SUMO-EIF2AK2 dimer = complex of 2 SUMO-EIF2AK2
  SUMO-EIF2AK2: with sumoylated lysine at 60, sumoylated lysine at 150, sumoylated lysine at 440
PMID: 25074923, 29070839
Follows, from another pathway: Transfer of SUMO1 from E1 to UBE2I (UBC9) (in SUMO is transferred from E1 to E2 (UBE2I, UBC9)); Transfer of SUMO2 from E1 to UBE2I (UBC9) (in SUMO is transferred from E1 to E2 (UBE2I, UBC9))

(8) NCK1 binds PKR
NCK1 binds to inactive protein kinase R (PKR, EIF2AK2) and prevents its activation, limiting the signaling induced by dsRNA. The mechanism of this process is unclear, however (Cardin & Larose, 2008).
Inputs: NCK1 + EIF2AK2
Outputs: EIF2AK2:NCK1
Location: cytosol
Where:
  EIF2AK2:NCK1 = complex of NCK1, EIF2AK2
PMID: 18835251

(9) p-TARBP2 binds PKR
RISC-loading complex subunit TARBP2 (TRBP2) can bind to inactive3 PKR, inhibiting its activation. This effect is enhanced by phosphorylated TARBP2 generated by cellular response to stress, and prevents apoptosis due to sustained PKR activation (Park et al, 1994; Benkirane et al, 1997; Gupta et al, 2003; Daher et al, 2009; Paroo et al, 2010; Clerzius et al, 2011; Sanghvi & Steel, 2011; Chukwurah & Patel, 2018; Ukhueduan et al, 2021).
Inputs: p-TARBP2 + EIF2AK2
Outputs: p-TARBP2:EIF2AK2
Location: cytosol
Where:
  p-TARBP2: with O-phospho-L-serine at 142, O-phospho-L-serine at 152, O-phospho-L-serine at 283, O-phospho-L-serine at 286
  p-TARBP2:EIF2AK2 = complex of p-TARBP2, EIF2AK2
PMID: 34174402, 19804757, 14585331, 29348664, 21294215, 9034343, 21937648, 7515177

(10) ISGylation of PKR
PKR (EIF2AK2) is modified by ISG15 ligase complex on lysine residues 69 and 159, which activates PKR by dimerization and autophosphorylation, leading to down-regulation of protein translation without the necessity of RNA binding to PKR (Okomura et al, 2013).
Inputs: 4 ISG15:UBCH8:ISG15 E3 ligase + 4 ATP + 2 EIF2AK2
Outputs: 4 AMP + ISG15-PKR dimer + 4 PPi + 4 ISG15 E3 ligases + 4 UBE2L6
Location: cytosol
Catalyst: ISG15:UBCH8:ISG15 E3 ligase, ISG15 ligase activity (active unit: ISG15 E3 ligases)
Where:
  ISG15:UBCH8:ISG15 E3 ligase = complex of ISG15:UBCH8, ISG15 E3 ligases
  ISG15:UBCH8 = complex of ISG15, UBE2L6
  ISG15 E3 ligases = any of HERC5, ARIH1, TRIM25
  ISG15-PKR dimer = complex of 2 ISG15-EIF2AK2
  ISG15-EIF2AK2: with crosslinked L-lysine residue at 69, crosslinked L-lysine residue at 159
PMID: 23229543
Follows, from another pathway: Interaction of E3 ligase with ISG15:E2 complex (in ISG15 antiviral mechanism)

(11) VTRNA2-1 binds PKR
Several cellular RNA species act as PKR inhibitors, supporting general protein translation. For instance, VTRNA2-1 (ns886, miR-886), a noncoding vault RNA that is transcribed by RNA polymerase III,, takes part in host cell regulation of PKR activity. Its two conformers bind to PKR and can either inhibit or weakly enhance PKR dimerization and activation (Lee et al, 2011; Jeon et al, 2012; Calderon & Conn, 2015). VTRNA2-1 activity has been implicated in pathological progress of oncogenesis (Lei J et al. 2017; Gao W et al. 2022) while several studies identified a tumor suppressive role of VTRNA2-1 (Fort RS et al. 2018, 2019; Yang R et al. 2021).
Inputs: VTRNA2-1 + EIF2AK2
Outputs: EIF2AK2:VTRNA2-1
Location: cytosol
Where:
  EIF2AK2:VTRNA2-1 = complex of VTRNA2-1, EIF2AK2
PMID: 28765891, 34974812, 32093270, 22986343, 28069888, 21518807, 29394925, 35685460

(12) PKR binds viral dsRNA
Viral dsRNA is the primary activator of PKR (EIF2AK2). dsRNA viruses, such as Reoviridae and Birnaviridae, have dsRNA as their genomic material. Other viruses, such as some positive-sense RNA viruses, can generate dsRNA intermediates during replication. dsRNA binds to one or both of the two double-stranded RNA-binding motifs (dsRBMs) of PKR (Meurs et al, 1990; Patel $ Sen, 1992; Patel & Sen, 1998; Zhang et al, 2001; reviewed by Bou-Nader et al, 2019). This interaction, and the following recruitment of PKR to stress granules, is facilitated by the MAVS protein (Zhang et al, 2014).
Inputs: Viral RNA activators of PKR + 2 EIF2AK2
Outputs: EIF2AK2 dimer:Viral RNA activators
Location: cytosol
Positive regulators: MAVS [mitochondrial outer membrane]
Where:
  Viral RNA activators of PKR = any of FLUAV dsRNA Stranded, 5'-ppp poly-U/UC RNA variants, RV RNA, Viral dsRNA (-) Stranded
  EIF2AK2 dimer:Viral RNA activators = complex of PKR dimer, Viral RNA activators of PKR
  PKR dimer = complex of 2 EIF2AK2
PMID: 1695551, 30770398, 24659800, 9819388, 11337501, 1373135

(13) Heparin binds PKR
Heparin is a mixture of glycosaminoglycan polymers of different sizes and is commercially available as mixtures of predominantly hexamers, octamers, or hexadecamers (Hep-6, Hep-8, Hep-16). PKR (EIF2AK2) binds Hep-8 and Hep-16, but not Hep-6, leading to its dimerization and autophosphorylaton. This activation has also been shown to occur following treatment of vascular smooth muscle cells with heparin, resulting in antiproliferative effects through PKR-mediated signaling. These results indicate that PKR can be activated by small molecules and is a viable target for the development of novel antiviral agents (George et al, 1996; Patel et al, 2002; Fasciano et al, 2005; Anderson et al, 2011).
Inputs: heparin + 2 EIF2AK2
Outputs: EIF2AK2 dimer:heparin
Location: cytosol
Where:
  heparin = heparin [Guide to Pharmacology:4214]
  EIF2AK2 dimer:heparin = complex of heparin, PKR dimer
PMID: 8661426, 15752359, 21978664, 12231563

(14) PKR binds activating host RNA
RNA is the primary regulator of PKR (EIF2AK2) and this regulation can be either activating, inhibiting, or neutral. Types of RNA binding to PKR include ssRNA (Mayo et al., 2016), dsRNA (Patel et al., 1996), short double-stranded RNAs with single-stranded tails (ss-dsRNA), small nucleolar RNA (snoRNA)(Youssef et al, 2015), circular RNA (Liu et al, 2019), and nascent (unmodified) tRNA (reviewed by Dauber & Wolff, 2009; Hull & Bevilacqua, 2016; Bou-Nader et al, 2019). Efflux of mitochondrial RNA (mtRNA) to the cytosol activates PKR in osteoarthritis (Kim et al, 2018; Kim et al, 2022). RNA binds to one or both of the two double-stranded RNA-binding motifs (dsRBMs) of PKR (Meurs et al, 1990; Patel & Sen, 1992; Patel & Sen, 1998; Zhang et al, 2001; reviewed by Bou-Nader et al, 2019). This interaction, and the following recruitment of PKR to stress granules, is facilitated by the MAVS protein (Zhang et al, 2014).
Inputs: Host RNA activators of PKR + 2 EIF2AK2
Outputs: EIF2AK2 dimer:Host RNA activators
Location: cytosol
Positive regulators: MAVS [mitochondrial outer membrane]
Where:
  Host RNA activators of PKR = any of circRNA, ss-dsRNA, ssRNA, unprocessed misfolded tRNA, dsRNA duplex, snoRNA
  EIF2AK2 dimer:Host RNA activators = complex of Host RNA activators of PKR, PKR dimer
PMID: 35947956, 30174290, 31031002, 27269119, 9819388, 1695551, 30770398, 25848059, 24659800, 27208315, 11337501, 1373135, 21994559, 8810342

(15) NS1 binds PKR
Influenza virus inhibits the host double-stranded-RNA-activated protein kinase (PKR) in several steps. First, PKR binds the viral non-structural protein NS1, an interaction in which the NS1 N terminus is critical. This interaction inhibits PKR dimerization and autophosphorylation, resulting in sustained general protein translation despite the presence of dsRNA. The inhibition of PKR is an indispensable contribution of NS1 to the viral life cycle (Tan & Katze, 1998; Hatada et al, 1999; Bergmann et al, 2000; Li et al, 2006; Dauber et al, 2006; Schierhorn et al, 2017).
Inputs: NS1 dimer + EIF2AK2
Outputs: NS1 Homodimer:PKR Complex
Location: cytosol
Where:
  NS1 dimer = complex of 2 NS1
  NS1 Homodimer:PKR Complex = complex of NS1 dimer, EIF2AK2
PMID: 16987984, 10846107, 9781815, 28250123, 16466763, 9971827

(16) RSV N binds PKR
Protein kinase R (EIF2AK2) is activated during viral infection by binding to dsRNA, followed by subsequent dimerization and autophosphorylation. It is also activated by interferon-induced ISGylation. PKR activation leads to a general shutdown of both host and viral protein translation through phosphorylation of the alpha subunit of eukaryotic translation initiation factor 2 (EIF2S1/eIF-2-alpha). hRSV nucleoprotein N binds PKR, decreasing EIF2S1 phosphorylation and reactivating translation of viral proteins despite interferon signaling (Groskreutz et al, 2010).
Inputs: Protein N decamer + EIF2AK2
Outputs: EIF2AK2:N
Location: cytosol
Where:
  Protein N decamer = complex of 10 p-N
  p-N: with O4'-phospho-L-tyrosine at 38
  EIF2AK2:N = complex of Protein N decamer, EIF2AK2
PMID: 20519500
Follows, from another pathway: Protein N forms decamers (in Maturation of hRSV A proteins)

(17) HIV Tat72 binds PKR
The relative amounts of the full length HIV protein Tat (Tat86) and the short, cytosolic, single-exon Tat isoform (Tat72), both produced during HiV infection, vary depending on the cell type and the stage of infection. Tat72 binds to PKR, inhibiting its activation, thereby ensuring unhindered cellular protein translation during HIV-1 infection (McMillan et al, 1995; Brand et al, 1997; Cai et al, 2000; Li et al, 2005).
Inputs: EIF2AK2 + tat72
Outputs: tat72:EIF2AK2
Location: cytosol
Where:
  tat72:EIF2AK2 = complex of EIF2AK2, tat72
PMID: 10620360, 15907845, 7491766, 9079663

(18) STAT1,STAT3 binds PKR
Unphosphorylated STAT3 shuttles between the nucleus and cytosol. In the cytosol, STAT1 and STAT3 bind to PKR inhibiting its activation and repressing autophagy (Wong et al, 2001; Deb et al, 2001; Shen et al, 2012).
Inputs: STAT1, STAT3 + EIF2AK2
Outputs: STAT1,STAT3:EIF2AK2
Location: cytosol
Where:
  STAT1, STAT3 = any of STAT3, STAT1
  STAT1,STAT3:EIF2AK2 = complex of STAT1, STAT3, EIF2AK2
PMID: 11278865, 23084476, 11350938
Follows, from another pathway: Expression of STAT3 (in POU5F1 (OCT4), SOX2, NANOG activate genes related to proliferation)

(19) PKR inhibitors bind PKR
Only a few FDA-approved small molecule inhibitors of PKR are currently available (reviewed by Wu, 2021). Sunitinib is a Type-1 kinase inhibitor, approved in 2006 for the treatment of cancer (Jha et al, 2011; Jha et al, 2013). Luteolin is a ubiquitous flavonoid with antimalarial activity (Dabo et al, 2017).
Inputs: EIF2AK2 + PKR inhibitors
Outputs: EIF2AK2:PKR inhibitors
Location: cytosol
Where:
  PKR inhibitors = any of Sutent, luteolin
  Sutent = sunitinib [Guide to Pharmacology:5713]
  luteolin = luteolin [Guide to Pharmacology:5215]
  EIF2AK2:PKR inhibitors = complex of EIF2AK2, PKR inhibitors
PMID: 21636578, 37127961, 29170442, 23732991

(20) FA core complex:HSP70s binds PKR
Fanconi anemia group C protein (FANCC), as part of a complex of the Fanconi anemia core complex with HSP70 proteins, binds to PKR inhibiting its activation (Pang et al, 2001a; Pang et al, 2001b; Pang et al, 2002). PKR is constitutively activated in cells with mutations in the Fanconi anemia genes FANCA, FANCC, and FANCG, leading to hypersensitivity of bone marrow progenitor cells to growth repression and cell death (Zhang et al, 2004).
Inputs: EIF2AK2 + FA Core Complex:HSP70s
Outputs: FA Core Complex:HSP70s:EIF2AK2
Location: cytosol
Where:
  FA Core Complex:HSP70s = complex of HSP70 proteins, FA Core Complex
  HSP70 proteins = any of HSPA8(2-646), HSPA1A, HSPA1B, HSPA1L, HSPA2
  FA Core Complex = complex of FANCC, FANCG, FANCM:FAAP24, FANCL, FAAP100, FANCB, FAAP20, FANCA, FANCE, MHF octamer, FANCF
  FANCM:FAAP24 = complex of FANCM, FAAP24
  MHF octamer = complex of 4 MHF
  MHF = complex of APITD1 (CENPS), MHF2 (CENPX)
  FA Core Complex:HSP70s:EIF2AK2 = complex of EIF2AK2, FA Core Complex:HSP70s
PMID: 11238103, 11500375, 12397061, 15299030

(21) ILF3 binds PKR
Upon viral infection, interleukin enhancer-binding factor 3 (also known as NF90, NFAR, DRBP76, MBP4, or ILF3) accumulates in the cytoplasm, where it binds to and activates EIF2AK2 (PKR). Since activated PKR phosphorylates ILF3, resulting in dissociation of ILF3 from its complex with NF45, both processes appear to be part of a feedback loop that enhances PKR signaling (Patel et al, 1999; Parker et al, 2001; Harashima et al, 2010; Wen et al, 2014; Li et al, 2016).
Inputs: ILF3 + 2 EIF2AK2
Outputs: ILF3:EIF2AK2 dimer
Location: cytosol
Where:
  ILF3:EIF2AK2 dimer = complex of PKR dimer, ILF3
PMID: 27423063, 21123651, 24623135, 10400669, 11438540

(22) p-PRKRA dimer binds PKR
Binding of interferon-inducible double-stranded RNA-dependent protein kinase activator A (PRKRA, PACT) to PKR leads to activation of PKR by dimerization and autophosphorylation. The strength of the
PRKRA-PKR interaction depends on PRKRA dimerization and its stress-induced phosphorylation on serine residues 246 and 287 (Patel & Sen, 1998; Peters et al, 2001; Huang et al, 2002; Peters et al, 2006; Chukwurah et al, 2018).
Inputs: p-PRKRA dimer + 2 EIF2AK2
Outputs: p-PRKRA:EIF2AK2 dimer
Location: cytosol
Where:
  p-PRKRA dimer = complex of 2 p-S246,S287-PRKRA
  p-S246,S287-PRKRA: with O-phospho-L-serine at 246, O-phospho-L-serine at 287
  p-PRKRA:EIF2AK2 dimer = complex of p-EIF2AK2 dimer, p-PRKRA dimer
PMID: 29231267, 16982605, 9687506, 11985496, 11238927

(23) DUS2 binds PKR
Human tRNA-dihydrouridine synthase-2 (DUS2) binds to protein kinase R (PKR, EIF2AK2) and inhibits its activation. Inhibition of PKR by DUS2 plays an important role in regulating stress-induced apoptosis (Mittelstadt et al, 2007).
Inputs: DUS2 + EIF2AK2
Outputs: DUS2:EIF2AK2
Location: cytosol
Where:
  DUS2:EIF2AK2 = complex of DUS2, EIF2AK2
PMID: 18096616

(24) DNAJC3 binds PKR
DnaJ homolog subfamily C member 3 protein (DNAJC3, P58IPK), which is upregulated in influenza A infection, binds to PKR inhibiting its activation and ensuring ongoing protein translation during viral infection (Polyak et al, 1996; Tang et al, 1996; Melville et al, 1999; Yan et al, 2002).
Inputs: DNAJC3 + EIF2AK2
Outputs: DNAJC3:EIF2AK2
Location: cytosol
Where:
  DNAJC3:EIF2AK2 = complex of DNAJC3, EIF2AK2
PMID: 11939789, 8910500, 9920933, 8576172

(25) HIV TAR RNA binds PKR
The Tat-responsive region (TAR) RNA sequence from human immunodeficiency virus (HIV) is <30bp long and present as part of all HIV mRNAs at their 5' end, and in a free cytoplasmic form. This region also inhibits PKR, sustaining translation of viral proteins during infection (Gunnery et al, 1990; Sanghvi et al, 2011).
Inputs: HIV TAR RNA + EIF2AK2
Outputs: EIF2AK2:HIV TAR RNA
Location: cytosol
Where:
  EIF2AK2:HIV TAR RNA = complex of HIV TAR RNA, EIF2AK2
PMID: 26432638, 2247437

(26) PKR forms a dimer
PKR (EIF2AK2) exists in a weak monomer/dimer equilibrium and, only when its catalytic domain is activated, acts as protein kinase. Dimerization-defective mutants of PKR cannot be activated by dsRNA. Apparently dsRNA and protein activators facilitate PKR dimerization which is the prerequisite for its autophosphorylation (Wu & Kaufman, 1997; Patel & Sen, 1995; Tian and Mathews 2001; Dey et al, 2005; Husain et al, 2015; reviewed by Cole, 2006).
Inputs: 2 EIF2AK2
Outputs: PKR dimer
Location: cytosol
Positive regulators: p-PRKRA:EIF2AK2 dimer | ILF3:EIF2AK2 dimer | EIF2AK2 dimer:heparin | EIF2AK2 dimer:Viral RNA activators | SUMO-EIF2AK2 dimer | EIF2AK2 dimer:Host RNA activators | ISG15-PKR dimer
Negative regulators: EIF2AK2:p-SPHK1 | EIF2AK2:HIV TAR RNA | ADAR1 dimer:EIF2AK2 | FA Core Complex:HSP70s:EIF2AK2 | NPM1:EIF2AK2 | p-TARBP2:EIF2AK2 | tat72:EIF2AK2 | EIF2AK2:N | STAT1,STAT3:EIF2AK2 | DNAJC3:EIF2AK2 | EIF2AK2:NCK1 | EIF2AK2:VTRNA2-1 | NS1 Homodimer:PKR Complex | DUS2:EIF2AK2 | EIF2AK2:PKR inhibitors
PMID: 17196820, 26488609, 7545299, 16179259, 8576179, 11134010
Follows, from another pathway: Expression of IFN-induced genes (in Interferon alpha/beta signaling)
Leads to: step 27

(27) PKR dimer autophosphorylates
Control of protein translation via phosphorylation of eIF-2a requires a high-level of PKR (EIF2AK2) kinase activity resulting from PKR autophosphorylation on at least 11 serine, tyrosine, and threonine residues. Thus, PKR has both serine/threonine and tyrosine kinase activities (Meurs et al, 1990; Romano et al, 1998; Taylor et al, 2001; Zhang et al, 2001; Dar et al, 2005; Dey et al, 2005; Su et al, 2006; Wang et al, 2017; Cesaro et al, 2021). Autophosphorylation takes place both intramolecularly ("cis") and intermolecularly ("trans") (Thomis & Samuel, 1993).
Inputs: PKR dimer + 22 ATP
Outputs: p-EIF2AK2 dimer + 22 ADP
Location: cytosol
Catalyst: PKR dimer, protein kinase activity
Negative regulators: TRS1
PMID: 1695551, 7693978, 9528799, 11152499, 28281686, 16373505, 33911136, 16179259, 11337501, 16179258
Leads to: step 39, step 37, step 32, step 35, step 38, step 28, step 36, step 31, step 30, step 29, step 33

(28) p-PKR dimer phosphorylates SNCA
Activated protein kinase R (PKR, EIF2AK2) can phosphorylate alpha-synuclein (SNCA) on S129 and other residues. In synucleopathies (Parkinson disease, Lewy body dementias), about 90% of aggregated SNCA found in inclusion bodies are phosphorylated. Inhibition or overexpression of PKR in cells has decreasing or increasing effect, respectively, on cellular degeneration (Reimer et al, 2018; Reimer et al, 2022).
Inputs: SNCA + ATP
Outputs: ADP + p-S129-SNCA
Location: cytosol
Catalyst: p-EIF2AK2 dimer, protein kinase activity
Where:
  p-S129-SNCA: with O-phospho-L-serine at 129
PMID: 29501855, 36712380

(29) p-PKR dimer phosphorylates MAPT
Activated PKR phosphorylates the 2N4F isoform of microtubule-associated protein tau (tau-F, tau-8, MAPT-8) at several serine and threonine residues. In neurons phosphorylated tau dissociates from microtubules, leaving them unstable, and accumulates outside the axon. Accumulation and self-assembly of tau are parts of so-called tau pathology in several neurodegenerative diseases (Reimer et al, 2021).
Inputs: MAPT-8:Microtubule + 8 ATP
Outputs: 8 ADP + p-S199,S202,S262,S396,S404,S409,T181,T231-MAPT-8 + Microtubule
Location: cytosol
Catalyst: p-EIF2AK2 dimer, protein kinase activity
Where:
  MAPT-8:Microtubule = complex of MAPT-8, Microtubule
  Microtubule = complex of 13 Microtubule protofilament
  p-S199,S202,S262,S396,S404,S409,T181,T231-MAPT-8: with O-phospho-L-threonine at 181, O-phospho-L-serine at 199, O-phospho-L-serine at 202, O-phospho-L-threonine at 231, O-phospho-L-serine at 262, O-phospho-L-serine at 396, O-phospho-L-serine at 404, O-phospho-L-serine at 409
PMID: 32716602
Follows, from another pathway: AMPK negatively regulates binding of MAPT to microtubules (in Activation of AMPK downstream of NMDARs)

(30) p-PKR dimer phosphorylates DHX9
ATP-dependent RNA helicase A (DHX9, RHA, DDX9) unwinds numerous nucleic acid substrates such as dsDNA and dsRNA, facilitating viral replication. Protein kinase R (PKR, EIF2AK2) phosphorylates DHX9, perturbing its association with dsRNA. Modification occurs in the first 263 amino acids of DHX9, where the dsRNA binding motifs are located. Blocking the interaction between PKR and DHX9 increases the infectivity of HIV-1 (Fujii et al, 2001; Sadler et al, 2009).
Inputs: DHX9 + ATP
Outputs: ADP + p-DHX9
Location: cytosol
Catalyst: p-EIF2AK2 dimer, protein kinase activity
Where:
  p-DHX9: with phosphorylated residue
PMID: 11096080, 19229320

(31) p-PKR dimer phosphorylates TP53 tetramer
Activated protein kinase R (PKR, EIF2AK2) phosphorylates tumor antigen p53 (TP53) at S392, but it is unclear if subsequent p53 activation is due to this modification or to the SUMOylation of p53 by a PRKRA/PKR/UBE2I complex (Yeung et al, 1998; Cuddihy et al, 1999a; Cuddihy et al, 1999b; Rahman et al, 2009; Yoon et al, 2009; Bennett et al, 2012; Song et al, 2015).
Inputs: TP53 Tetramer + 4 ATP
Outputs: 4 ADP + p-S392-TP53 tetramer
Location: nucleoplasm
Catalyst: p-EIF2AK2 dimer, protein kinase activity
Where:
  TP53 Tetramer = complex of 4 TP53
  p-S392-TP53 tetramer = complex of 4 p-S392-TP53
  p-S392-TP53: with O-phospho-L-serine at 392
PMID: 9737981, 10082513, 10348343, 19416861, 26446704, 19838063, 22214662
Follows, from another pathway: TP53 forms homotetramers (in Regulation of TP53 Expression)

(32) p-PKR dimer phosphorylates PTPN2
Protein kinase R (PKR, EIF2AK2) phosphorylates the tyrosine-protein phosphatase PTPN2 (TCPTP) on an unknown residue. It is unclear if this directly affects the catalytic activity of PTPN2 (Wang et al, 2006).
Inputs: PTPN2 + ATP
Outputs: ADP + p-PTPN2
Location: cytosol
Catalyst: p-EIF2AK2 dimer, protein kinase activity
Where:
  p-PTPN2: with phosphorylated residue
PMID: 16431927

(33) p-PKR dimer phosphorylates CDK1
Cyclin-dependent kinase 1 (CDK1, CDC2), as subunit of a complex with Cyclin B, regulates and promotes multiple transitions in the cell cycle. Protein kinase R (PKR, EIF2AK2) phosphorylates CDK1 at Y4, marking it for subsequent ubiquitination and proteosomal degradation, leading to G2/M arrest and apoptosis, in particular under genotoxic conditions in cancer therapy, and as part of the antiviral response (Dagon et al, 2001; Yoon et al, 2010).
Inputs: ATP + CDK1
Outputs: p-Y4-CDK1 + ADP
Location: cytosol
Catalyst: p-EIF2AK2 dimer, protein kinase activity
Where:
  p-Y4-CDK1: with O4'-phospho-L-tyrosine at 4
PMID: 11781817, 20395957

(34) p-PKR dimer phosphorylates HIV tat
Activated protein kinase R (PKR, EIF2AK2) phosphorylates HIV tat on T23, T40, S46, S62, and S68, preventing nuclear localization of viral tat, disrupting its binding to TAR RNA, and inhibiting its interaction with cyclin T1 (Brand et al, 1997; Yoon et al, 2015). However, there are contradictory findings on tat ability to bind TAR after phosphorylation (Endo-Munoz et al, 2005).
Inputs: tat + 5 ATP
Outputs: 5 ADP + p-T23,T40,S46,S62,S68-tat
Location: cytosol
Catalyst: p-EIF2AK2 dimer, protein kinase activity
Where:
  p-T23,T40,S46,S62,S68-tat: with O-phospho-L-threonine at 23, O-phospho-L-threonine at 40, O-phospho-L-serine at 46, O-phospho-L-serine at 62, O-phospho-L-serine at 68
PMID: 25653431, 9079663, 15737233

(35) p-PKR dimer phosphorylates eIF2-alpha
Protein kinase R (PKR, EIF2AK2) must dimerize and autophosphorylate in order to become activated and subsequently phosphorylate translation initiation factor eIF2 subunit alpha (eIF2alpha, EIF2S1) at S51 (Dar et al, 2005). As a result, eIF2 forms a complex with its own guanine nucleotide exchange factor, eIF2B, which inhibits the recycling of GTP for GDP on eIF2 (reviewed in Dever, 2002). eIF2alpha phosphorylation by PKR is sufficient to induce apoptosis (Scheuner et al, 2006). The resulting inhibition of protein translation is not complete, however, as many transcripts involved in the stress response are not affected or are even preferentially translated by mechanisms involving upstream open reading frames (uORFs) (reviewed by Wek, 2018).
Inputs: MP + ATP
Outputs: ADP + p-S52-EIF2S1:EIF2S2:EIF2S3
Location: cytosol
Catalyst: p-EIF2AK2 dimer, protein kinase activity
Negative regulators: TRS1 | Protein N decamer
Where:
  MP = complex of EIF2S3, EIF2S2, EIF2S1
  p-S52-EIF2S1:EIF2S2:EIF2S3 = complex of EIF2S3, p-S52-EIF2S1, EIF2S2
  p-S52-EIF2S1: with O-phospho-L-serine at 52
PMID: 29440070, 16717090, 11909525, 16179258

(36) HCMV TRS1 binds PKR dimer
Human cytomegalovirus TRS1 protein binds protein kinase R (PKR, EIF2AK2), after its activation, and inhibits PKR kinase activity, promoting hCMV protein synthesis and replication (Braggin et al, 2016; Vincent et al, 2017).
Inputs: TRS1 + p-EIF2AK2 dimer
Outputs: TRS1:p-EIF2AK2 dimer
Location: cytosol
Where:
  TRS1:p-EIF2AK2 dimer = complex of TRS1, p-EIF2AK2 dimer
PMID: 26716879, 27974558
Follows, from another pathway: Immediate Early (IE) Gene Expression (in HCMV Early Events)

(37) p-PKR dimer phosphorylates PPP2R5A
PPP2R5A, as a subunit of the phosphatase PP2A complex, can regulate the cellular location, substrate specification, and protein phosphatase function of PP2A. Protein kinase R (PKR, EIF2AK2) phosphorylates PPP2R5A at S28, which results in mitochondrial localization of PPP2R5A and activation of the PP2A holoenzyme. In contrast, silencing PKR significantly suppressed the activity of PP2A. PP2A activation supports apoptotic processes that likely include inactivation of BCL2 by dephosphorylation (Xu & Williams, 2000; Ruvolo et al, 2008; Yang et al, 2010; reviewed by Mao et al, 2018).
Inputs: PPP2R5A-specific PP2A + ATP
Outputs: ADP + Activated PPP2R5A-specific PP2A
Location: cytosol
Catalyst: p-EIF2AK2 dimer, protein kinase activity
Where:
  PPP2R5A-specific PP2A = complex of PPP2R5A, PP2A-catalytic subunit C, PP2A-subunit A
  PP2A-catalytic subunit C = any of PPP2CA, PPP2CB
  PP2A-subunit A = any of PPP2R1A, PPP2R1B
  Activated PPP2R5A-specific PP2A = complex of p-S28-PPP2R5A, PP2A-catalytic subunit C, PP2A-subunit A
  p-S28-PPP2R5A: with O-phospho-L-serine at 28
PMID: 20685959, 29175459, 10866685, 18957415

(38) p-PKR dimer phosphorylates ILF3:ILF2
Activated PKR phosphorylates interleukin enhancer-binding factor 3 (also known as NF90, NFAR, DRBP76, MBP4, or ILF3) at residues T188 and T315, resulting in dissociation of p-ILF3 from its complex with ILF2, retaining and accumulating p-ILF3 in the cytosol. On viral infection, cytosolic p-ILF3 binds to viral mRNA, inhibiting its translation. Since ILF3 also activates PKR, both processes appear to be part of a feedback loop, enhancing PKR signaling (Ting et al, 1998; Patel et al, 1999; Harashima et al, 2010).
Inputs: ILF2:ILF3 + 2 ATP
Outputs: ILF2 + 2 ADP + p-T188,T315-ILF3
Location: cytosol
Catalyst: p-EIF2AK2 dimer, protein kinase activity
Where:
  ILF2:ILF3 = complex of ILF2, ILF3
  p-T188,T315-ILF3: with O-phospho-L-threonine at 188, O-phospho-L-threonine at 315
PMID: 21123651, 10400669, 9442054

(39) p-PKR dimer phosphorylates MKK6
Phosphorylation of dual specificity mitogen-activated protein kinase kinase 6 (MAP2K6, MKK6), an essential component of the MAP kinase signal transduction pathway, by Protein kinase R (PKR, EIF2AK2) is required for p38 activation. Activated PKR modifies MKK6 at residues S207 and T211 (Goh et al, 2000; Silva et al, 2004). The current knowledge of involvement of PKR in neurodegenerative diseases was reviewed by Hugon & Paquet, 2021.
Inputs: MAP2K6 + 2 ATP
Outputs: 2 ADP + p-S207,T211-MAP2K6
Location: cytosol
Catalyst: p-EIF2AK2 dimer, protein kinase activity
Where:
  p-S207,T211-MAP2K6: with O-phospho-L-serine at 207, O-phospho-L-threonine at 211
PMID: 15229216, 33808629

(40) IKK complex is activated by PKR
Protein kinase R (PKR, EIF2AK2), through its catalytic domain in the N-terminus, binds to the IKK complex, activating it by enhancing the autophosphorylation of IKBKB. It is unclear whether PKR itself needs to be in its activated form for this process. The activated IKK complex subsequently activates NFkappa-B by phosphorylating its inhibitors (Chu et al, 1999; Bonnet et al, 2000; Gil et al, 2001: Zamanian-Daryoush et al, 2000; Bonnett et al, 2006).
Inputs: EIF2AK2 + CHUK:IKBKB:IKBKG
Outputs: EIF2AK2:CHUK:IKBKB:IKBKG
Location: cytosol
Where:
  CHUK:IKBKB:IKBKG = complex of CHUK, IKBKG, IKBKB
  EIF2AK2:CHUK:IKBKB:IKBKG = complex of CHUK, IKBKG, IKBKB, EIF2AK2
PMID: 11313968, 10848580, 10626894, 10648614, 16600570

Genes (58): ADAR, ARIH1, CDK1, CENPS, CENPX, CHUK, DHX9, DNAJC3, DUS2, EIF2AK2, EIF2S1, EIF2S2, EIF2S3, FAAP100, FAAP20, FAAP24, FANCA, FANCB, FANCC, FANCE, FANCF, FANCG, FANCL, FANCM, HERC5, HSPA1A, HSPA1B, HSPA1L, HSPA2, HSPA8, IKBKB, IKBKG, ILF2, ILF3, ISG15, MAP2K6, MAPT, MAVS, NCK1, NPM1, PPP2CA, PPP2CB, PPP2R1A, PPP2R1B, PPP2R5A, PRKRA, PTPN2, SNCA, SPHK1, STAT1, STAT3, SUMO1, TARBP2, TP53, TRIM25, UBE2I, UBE2L6, VTRNA2-1
Influenza A virus (A/Puerto Rico/8/1934(H1N1)) genes: NS
Human respiratory syncytial virus A2 genes: N
HIV-1 M:B_HXB2R genes: tat
Human herpesvirus 5 strain Merlin genes: TRS1
Human immunodeficiency virus type 1 (ZAIRE 6 ISOLATE) genes: tat